# ThiR regulon

Organism: Thermoproteus neutrophilus V24Sta
Source: RegPrecise 3
Regulator type: Transcription factor
Regulation mode: repressor
Size: 6 genes in 5 operons
Method: comparative genomics reconstruction; positions are relative to the first gene's start codon

Regulated operons:
Operon thiC
  Site: AAAACCTTTTTAT at 6 (score 4.4)
  thiC (Tneu_0530): Thiamin biosynthesis protein ThiC
Operon tenA1-tenA2
  Site: AAAAAATTTTTAT at -33 (score 5.2)
  tenA1 (Tneu_1074): Thiaminase II (EC 3.5.99.2)
  tenA2 (Tneu_1073): Thiaminase
Operon thi4
  Site: AAAATCTATTTAT at -33 (score 4.4)
  thi4 (Tneu_1052): Thiazole biosynthetic enzyme Thi4
Operon thiDN
  Site: AAAACGTTTTTAT at -51 (score 4.4)
  thiDN (Tneu_1881): Phosphomethylpyrimidine kinase (EC 2.7.4.7) / Thiamin-phosphate synthase ThiN (EC 2.5.1.3)
Operon thiT
  Site: ATAAAAATTTTTT at -35 (score 5.2)
  thiT (Tneu_1075): Predicted thiamin transporter ThiT

Biological process: Thiamine transport; Thiamine biosynthesis
Effector: Thiamine phosphate
Regulator family: [Other]
Regulator locus tag: Tneu_1384
Regulog: ThiR - Thermoproteales
